EEF1A lysine methyltransferase 3
KEGG ortholog K21803
Symbol: METTL21B, EEF1AKMT3
EC: 2.1.1.-

Functional classification
* KEGG Orthology (KO) > Brite Hierarchies > Protein families: genetic information processing > Translation factors
* Translation factors > Eukaryotic type > Elongation factors > Elongation associated factors

Genes in model organisms
* Homo sapiens (human): EEF1AKMT3
* Mus musculus (house mouse): Eef1akmt3
* Rattus norvegicus (rat): Eef1akmt3

Cross-references
* GO: 0016279

References
* Malecki J et al. The novel lysine specific methyltransferase METTL21B affects mRNA translation through inducible and dynamic methylation of Lys-165 in human eukaryotic elongation factor 1 alpha (eEF1A). Nucleic Acids Res 45:4370-4389 (2017) doi:10.1093/nar/gkx002
